Pathway figure: Adrenal cortex employs multiple cell populations with stem cell function to support cellular renewal
Paper: Stem cell function and plasticity in the normal physiology of the adrenal cortex. Gary D. Hammer, et al. Mol Cell Endocrinol. ;519:111043-111043. PMC7736543, F1
Candidate Homo sapiens genes, from OCR of the figure and alias matching: WT1, SHH, CYP11B2

Caption: The outer mesenchymal capsule contains distinct populations of multipotent stem cells, including GLI+ and WT1+ cells, which are capable of giving rise to steroidogenic cells. These populations contribute at relatively low rates to homeostatic adrenocortical renewal, but can be acutely activated in response to severe stress. The main driver of homeostatic centripetal renewal is the zona glomerulosa (zG), which is characterized by high Wnt pathway activation and the production of SHH ligands. The zG contains CYP11B2− cells as well as more differentiated CYP11B2+ cells, which can repopulate the inner cortex through transdifferentiation. The ability of the adrenal cortex to maintain cellular renewal through a diverse set of mechanisms enables the tissue to adapt to a wide range of physiological and pathological conditions.
